Type: peptide

Targets:
1. transforming growth factor beta receptor 1 [TGFBR1] (agonist; pKd 6.5; human; PMID 29170498)
2. transforming growth factor beta receptor 2 [TGFBR2] (agonist; pKd 5.5; human; PMID 29170498)

Ligand: H. polygyrus TGF-β mimic